Organism: Homo sapiens

Regulation collected from pathway and interaction resources:
1. [this gene product] ([this gene product]) activates [this gene product] [HPRD, Kinexus, NetPath, PhosphoSite, SIGNOR, SPIKE, dbPTM, iPTMnet, phosphoELM; PMID 12573241, 10518561, 10823839, 11825908, 14679216, 9178903, 9446655, 19369195, 19690332]
2. BTK (Tyrosine-protein kinase BTK) activates [this gene product] [HPRD, Kinexus, PhosphoPoint, PhosphoSite, SIGNOR, iPTMnet, phosphoELM; PMID 11598012, 12445832, 12573241, 8629002, 8630736]
3. KIT (Mast/stem cell growth factor receptor Kit) activates [this gene product] [Cui2007, HINT, HPRD, Li2012, Lit-BM-17, NetPath, PhosphoPoint, SPIKE, Wang; PMID 7526158, 24728074, 11825908, 10397721]
4. LYN (Tyrosine-protein kinase Lyn) acts on [this gene product] [HPRD, NetPath, PhosphoPoint, Wang, iPTMnet; PMID 8621063, 9446655, 11071635, 11825908]
5. JAK2 (Tyrosine-protein kinase JAK2) activates [this gene product] [BioGRID, HPRD, NetPath, PhosphoPoint, SPIKE, Wang, iPTMnet; PMID 9178903, 9473212]
6. STAP1 (Signal-transducing adaptor protein 1) activates [this gene product] [HINT, HPRD, NetPath, SIGNOR, SPIKE; PMID 10518561, 11716489]
7. ERBB2 (Receptor tyrosine-protein kinase erbB-2) acts on [this gene product] [DOMINO, PhosphoPoint, SPIKE; PMID 16273093]
8. GNA12 (Guanine nucleotide-binding protein subunit alpha-12) activates [this gene product] [Cui2007, HPRD, Wang; PMID 12515866]
9. ITK (Tyrosine-protein kinase ITK/TSK) activates [this gene product] [HPRD, Kinexus, PhosphoNetworks, PhosphoSite, SIGNOR, iPTMnet, phosphoELM; PMID 12573241]
10. JAK1 (Tyrosine-protein kinase JAK1) acts on [this gene product] [HPRD, NetPath, PhosphoPoint, SPIKE; PMID 9178903]
11. PIK3R1 (Phosphatidylinositol 3-kinase regulatory subunit alpha) acts on [this gene product] [HPRD, Li2012, NetPath; PMID 9178903]
12. PLK4 (Serine/threonine-protein kinase PLK4) acts on [this gene product] [HPRD, PhosphoPoint; PMID 11489907]
13. VAV1 (Proto-oncogene vav) acts on [this gene product] [HPRD, Li2012, NetPath, SPIKE; PMID 7651724]
14. WAS (Actin nucleation-promoting factor WAS) acts on [this gene product] [HPRD, Li2012; PMID 8892607]
15. Signalling regulators without a cited paper, each activates [this gene product]: EPOR, KITLG [Wang]
16. SPI1 (Transcription factor PU.1) induces transcription of [this gene product] [ExTRI, ReMap, TFactS, DoRothEA confidence D; PMID 19843184, 9177279]
17. AR (Androgen receptor) regulates transcription of [this gene product] [HTRIdb; PMID 20610535]
18. FOXP3 (Forkhead box protein P3) regulates transcription of [this gene product] [HTRIdb; PMID 20554955]
19. 71748056 inhibits [this gene product] [SIGNOR; PMID 24556163]
20. Small molecules without a cited paper, each acts on [this gene product]: 24821094, 3062316, 71226662 [CancerDrugsDB]
21. Phosphorylation at Tyr206 by [this gene product] [HPRD, KEA, PhosphoSite, SIGNOR, phosphoELM; PMID 12573241]; BTK [HPRD, KEA, PhosphoSite, SIGNOR, phosphoELM; PMID 12573241]; ITK [HPRD, KEA, PhosphoNetworks, PhosphoSite, SIGNOR, phosphoELM; PMID 12573241]
22. Binding partners, no direction known: PIK3R2 [NetPath, SPIKE; PMID 9178903]

Intercellular roles and location: intracellular, plasma membrane, receptor
NetPath pathways: B cell receptor (BCR); Interleukin-3 (IL-3); Interleukin-6 (IL-6); Kit Receptor; Prolactin; T Cell Receptor (TCR); Thymic stromal lymphopoietin (TSLP)

Target: TEC
Identifier: P42680
Protein name: Tyrosine-protein kinase Tec